A lipid-related gene of Arabidopsis thaliana (LIPID MAPS Proteome Database).

EC Number: 2.7.1.82
Catalytic Activity: ATP + ethanolamine = ADP + O- phosphoethanolamine.
Function: Involved in phospholipid biosynthesis. Catalyzes the first step in phosphatidylethanolamine biosynthesis (By similarity). {ECO:0000250}.
Pathway: Phospholipid metabolism; phosphatidylethanolamine biosynthesis; phosphatidylethanolamine from ethanolamine: step 1/3.
Similarity: Belongs to the choline/ethanolamine kinase family. {ECO:0000305}.
KEGG pathways: Glycerophospholipid metabolism; Metabolic pathways
Reactome pathways: Synthesis of PE
GO function: ATP binding (IEA); ethanolamine kinase activity (IEA)
GO process: phosphatidylethanolamine biosynthetic process (IEA)
Domains: Protein kinase-like domain

Name of this entry: emb1187, protein embryo defective 1187 (Arabidopsis thaliana).